Vincristine (part 1 of 2)
Homo sapiens, Comparative Toxicogenomics Database, MeSH D014750

Vincristine results in decreased expression of mRNA:
- ABHD11, ACAD9, ADAT2, ADRB1, AGBL3, AHSA2P, AK3, ALDOC, ALMS1, ANKDD1A, ANKRD13C, ANKRD37, ANP32E, AP1S2, APEX2, ARAP2, ARHGAP18, ARHGAP5, ARL5A, ARL6IP1, ARMC8, ATAD2, ATP5F1C, ATP8A1, AURKB, B3GALT6, BARD1, BCLAF1, BLM, BNIP3, BNIP3L, BRIP1, BRWD1, BUB3, PRMT2IP, C1GALT1, C1orf74, CABLES2, CALM2, CAMK2D, CARHSP1, CBX3, CBX5, CCAR1, CCDC12, CCDC186, CCDC198, CCDC32, CCHCR1, CCNE1, CCNE2, CCNL1, CD58, CDC6, CDCA3, CDCA7, CDK1, CDK10, CDK19, CDK2, CDKN2C, CELF1, CENPC, CENPF, CENPI, CENPU, CHEK2, CHML, CHTF18, CIRBP, CLEC2D, CLSPN, CNKSR2, CNOT3, CNOT6L, CNTLN, COMTD1, CPNE3, CPSF6, CREBZF, CRTAP, CSAD, CSTF1, CTC1, CTNNAL1, CYP4V2, CYSLTR1, DCUN1D4, DGCR8, DHFR, DHRS11, DIABLO, DIDO1, DNA2, DNAJB1, DNASE1L3, DNMBP, DOCK8, DONSON, DPP4, DTL, DYNLT2, E2F8, EFNA4, EHBP1L1, EIF1, EIF1AD, EIF3B, EIF4A2, EME2, EML6, ENSA, EOMES, EPHB1, EPM2AIP1, EPOR, ERICH3, ESCO2, ESD, EXO1, EXOG, FAM111B, FAM171B, FAM76B, FAM81A, SACK1D, FANCF, FANCG, FASTKD2, FBXL20, FBXL4, FBXO33, FBXO5, FBXO9, FFAR2, FGR, FLOT2, FLT1, FOXK2, FRY, FUBP1, GART, GBP6, GCLM, GFI1, GJC1, GMPPB, GOLGA2P5, GOLGA8A, GOLGA8B (PMID 23649840)
- GOPC, GPATCH11, GPD2, GPR180, GPR63, GRAP2, GTPBP3, H3C7, H4C3, HAUS2, HBB, HBD, HDAC9, HDHD3, HELLS, HIC1, HILPDA, HINT1, HLA-DRB4, HMGA2, HMGN5, HMOX1, HNRNPA2B1, HNRNPD, HNRNPDL, HNRNPR, HNRNPU, HOOK1, HOOK3, HOXB7, HPDL, HS2ST1, HSPA14, HSPD1, HYLS1, IFRD1, IFT25, IGHG1, IGHM, IGKC, IGKV4-1, IKZF2, IL17RB, ILDR2, IMPA2, ING2, INTS11, INTS5, IPO5, IQGAP2, ITGA4, ITGB1BP2, ITGB7, ITPKB, ITPRID2, ITPRIPL1, IVNS1ABP, JCHAIN, JPT1, KCMF1, KDSR, KIR3DX1, KLF12, KLHL14, KLHL23, KPNA2, LACTB2, LARP1B, LBH, LCORL, LDLRAP1, LENG8, LILRB1, LINC00528, LRBA, LRP8, LRRC8C, LRRCC1, LRRFIP1, LTO1, LZTFL1, LZTS2, MACIR, MAGT1, MAN2A1, MANEA, MAP3K1, MAP3K7, MARS1, MARS2, MATR3, MAX, MBD4, MBNL3, MCM4, MED29, MED31, METTL3, MFSD6, MGAT4A, MND1, MRPL30, MRPL39, MRPL50, MRPS16, MTA3, MTCP1, MTFR2, MTHFD2L, MTRF1L, MZB1, NAA25, NAA50, NACA, NAPSB, NASP, NCBP1, NDUFB4, NFE2L3, NISCH, NNT, NOL12, NPIPB3, NR2F2, NREP, NRN1, NSMCE4A, NUDT7, NXT1, OGG1, OGT, ORAI1, P2RX5, P4HA1, PABPC1L, PABPN1, PAIP1, PANK2, PAQR4, PARP2, PATL1, PCED1B, PCF11, PCGF2, PDCD5, PDK1, PDK3, PELI1, PEX11B, PEX13 (PMID 23649840)
- PFAS, PFKFB4, PGM1, PGP, PHF6, PHTF2, PIK3R2, PITPNB, PLCXD1, PLEKHA2, PM20D2, PMS1, PNISR, PNOC, POFUT4, POLA1, POLD3, POLR1B, POU2AF1, POU2F1, PPP1R3E, PPP4R3B, PRIM1, PRP4K, PRR12, PRR3, PSPC1, PTGR2, PTPN11, PVRIG, RAB20, RABGGTB, RABIF, RACK1, RAD54L, RBBP8, RBL1, RBM12, RBM15, RBM23, RBM25, RBM4B, RBM5, RBM6, RBM8A, RECQL4, REV1, RIF1, RNASE6, RNF144A, RNF213, RPAIN, RPL10, RPL13, RPL17, RPL31, RPL32P3, RPL37A, RPL5, RPL7, RPRD1A, RPS24, RRM2, RRP7A, RSKR, RSRP1, SAMHD1, SCAMP2, SCLY, SCO2, SEC31B, SEC62, SELENOH, SENP1, SEPTIN6, SERTAD3, SETBP1, SETD1B, SETD6, SHISA8, SIAH1, SIRPB1, SIVA1, SIX1, SKP2, SLC15A4, SLC16A14, SLC20A1, SLC25A1, SLC25A11, SLC25A37, SLC29A1, SLC29A2, SLC4A7, SLC61A1, SLCO4C1, SLFN13, SMAD2, SMC6, SNAPC3, SNHG10, SNHG12, SNHG3, SNHG4, SNORD104, SNRPN, SNU13, SNX25, SNX4, SNX5, SOBP, SON, SP1, SP4, SPART, SPIN4, SPRY1, SREBF1, SREK1, SRM, SRSF3, SRSF7, SSBP1, STAMBPL1, STIP1, STRIP2, STS, SYNCRIP, SYNE2, TAF1D, TAF5L, TANK, TBC1D12, TBC1D27P, TBC1D8B, TCAF1, TCF19, TCIRG1, TENT5C, TFAP2A, TGFBR3, THEM6, TINAG, TIRAP, TLCD1, TLR10, TM2D1, TMCO6, TMEM106C, TMEM107 (PMID 23649840)
- TMEM177, TMEM200A, TMEM223, TMEM38A, TMEM80, TMX4, TNFRSF17, TNFRSF19, TOMM70, TOP2A, TOPBP1, TPD52, TRAF3IP3, TREX1, TRIB1, TRIM13, TRIM45, TRIR, TSC22D1, TSEN15, TSHZ1, TTC3, TTC9C, TUBA1B, TUBA1C, TUBA3C, TUBA3D, TUBA4A, TUBB, TUBB3, TUBB4B, TUBG1, TUBGCP5, TXLNGY, UBAP2, UBC, UBE2C, UBE2G1, UBE2I, UBE2J1, UCP2, UROD, USP25, USP37, VAMP2, VEZF1, VPS13A, VPS25, VPS72, VTI1A, WDHD1, WDR17, WDR33, WDR72, WDR76, WDR90, WEE1, WSB1, XIRP2, YTHDC2, ZBTB14, ZBTB24, ZCCHC2, ZFAS1, ZNF207, ZNF225, ZNF395, ZNF443, ZNF503, ZNF581, ZNF652, ZNF672, ZNF691, ZNF692, ZNF823, ZNF830, ZNRF2 (PMID 23649840)
- BAX, MDM2, MYC (PMID 16001973)
- ESR1, ESR2 (PMID 35263089)
- HAMP (PMID 25633564)

Vincristine results in increased expression of mRNA:
- AAMDC, ABCA12, ABTB2, ACKR3, ACTR2, ADGRF4, AIM2, AKAP10, ALPK2, ANAPC5, ANKHD1, ANKRA2, ANKRD33B, ANXA1, ANXA2, APOD, APOLD1, AQP9, ARF1, ARHGAP15, ARHGEF6, ARHGEF7, ARID2, ARID4B, ARL5B, ASXL1, ATF3, ATF5, ATP2B4, ATP6V0E1, B3GNT5, BAMBI, BASP1, BATF, BCAT1, BCL2A1, BCL2L1, BCOR, BIRC2, BIRC3, BMP2, BORCS7, BTG1, BTG2, BTG4, LYLDT1, C6orf58, CACNB2, CALD1, CALU, CAPG, CASP1, CCDC82, CCL1, CCL2, CCL20, CCL22, CCL4, CCL5, CCNB1, CCNB2, CD109, CD200, CD274, CD40, CD44, CD48, CD55, CD69, CD80, CD83, CD86, CDC42EP3, CDC42EP4, CDC42SE1, CDH1, CDKN1A, CEACAM1, CEP135, CES5A, CETP, CFLAR, CHD1L, CHM, CLASP2, CLIC2, CPEB2, CREBBP, CREBRF, CRTC3, CSF2, CSNK1A1, CSNK1G1, CSTA, CTH, CTNNB1, CUL4A, CXCL10, CXCL11, CXCL8, CXCL9, CYLD, CYP4F2, CYP4F3, DAAM1, DCAF8, DCUN1D1, DDIT3, DDX50, DDX52, DDX60, DENND5A, DHRS2, DHRS7, DIP2A, DMD, DNAJC7, DOCK4, DOK4, DRAM1, DUSP1, DUSP10, DUSP16, DUSP2, DUSP4, EBF1, EBLN2, EGR3, EIF3M, EIF4A1, ELF3, ELK3, ENOX1, ENPP2, ENTPD2, EPG5, EPSTI1, ERAP2, EVC, EXT1, FAM13B, FAM13C, FAM174A, FAS, FDFT1, FERMT2, FMNL3, FNBP1, FNBP4, FOSL2 (PMID 23649840)
- FOXP1, FSCN1, FSD1L, G3BP1, GADD45A, GARIN1B, GBP1, GBP2, GDF15, GFM1, GLIPR1, GMFB, GNA15, GNG2, GON4L, GPATCH2, GPATCH2L, GPBP1L1, GPNMB, GPR132, GPR137B, GPR55, GPR84, GRAMD2B, GSPT1, GTF3C3, H2AC6, H2BC10, H2BC12, H2BC12L, H2BC21, H2BC3, H2BC4, H2BC5, H2BC6, H2BC7, HECTD4, HEPH, HHAT, HINT3, HIVEP3, HLF, ICAM1, ICAM4, ID2, IER3, IFI44, IFI44L, IFIH1, IFIT2, IFNG, IFT20, IFT43, IL10RA, IL15, IL1R1, IL23A, IL36G, IL7, ILDR1, INHBE, INPP1, INPP4B, IRAK2, IREB2, IRF1, ISG20, ISLR, ITGAM, ITGB8, ITPR1, IVL, JADE2, JMJD1C, JUN, KCNMB1, KCNN2, KDM2B, KLF6, KLHL28, KMT5B, KRT7, KYNU, LAIR2, LAMP3, LCE1B, LCOR, LCP2, LDLRAD4, LIF, LIMA1, LIMS1, LINC01588, LMNA, LNPEP, LRCH3, LTA, LY96, MACF1, MAFF, MAP1LC3B, MAP3K8, MAP4K4, MAPKBP1, MARCHF7, MARCKS, MBTD1, MCCC2, MCL1, MCMBP, MCOLN2, MDM2, MDN1, MGA, MICAL3, MKLN1, MKNK2, MLLT3, MMD, MR1, MT1F, MT1G, MT1H, MT1HL1, MT1X, MT2A, MTG2, MVP, MXD1, MYH11, MYSM1, N4BP2L2, NABP1, NAMPT, NAPB, NCEH1, NCF2, NCOA7, MT-ND6, NDE1, NEURL3, NFAT5, NFE2L1, NHSL1, NINJ1, NOL4L, NPL, NR5A2, NT5E, NUF2 (PMID 23649840)
- NUMB, NUP153, OGA, OLAH, OTP, PARP9, PBXIP1, PCNX1, PCNX2, PCSK7, PDE4B, PDS5B, PEA15, PHF11, PIK3C2A, PILRA, PIM2, PKIG, PLA1A, PLA2G4C, PLEK, PLEKHG1, PLPP3, POGLUT1, POGZ, POLQ, PPM1A, PPP1R10, PPP1R15A, PRKDC, PRLR, PRRG4, PSD3, PSME4, PSMG4, PTAFR, PTGER4, PTPN13, PTPN3, PTPRK, PTPRO, PTPRR, PXT1, PYHIN1, RAB11FIP1, RAB11FIP3, RAB12, RAB21, RAB29, RAB39B, RAB8B, RAB9A, RASEF, RASSF4, RBBP4, RBM18, RCC1L, REL, REPS1, RFFL, RFTN1, RGL1, RGS1, RGS16, RHOF, RHOQ, RIPK2, RNF19B, RNF34, RORA, RPS27L, RRAGC, S100A4, SAMSN1, SASH3, SAT1, SBF2, SBNO1, SCAF11, SCD5, SCLT1, SDCBP, SERINC5, SERPINB10, SERPINB2, SERPINB8, SESN2, SFXN3, SGK1, SH3YL1, SIAH2, SIDT2, SKIL, SLAMF1, SLAMF7, SLC22A23, SLC44A5, SLC7A11, SLC9A9, SMAD1, SMAD4, SNHG7, SNN, SNRNP200, SNRPA1, SNX11, SOCS3, SP100, SP140L, SPIC, SPRED1, SQSTM1, SRGN, SSTR2, STAG1, STK4, STX12, SUMF1, SUN2, SUPT20H, SUZ12, SYF2, SYPL2, SYTL3, TAF15, TANK, TAP1, TASOR2, TBC1D4, TBX22, TCEA2, TDRD9, TENM2, TENT2, TFPI, TGDS, THADA, THEMIS2, TIGAR, TIMP1, TMCC3, TMEM163, TMEM267, TMEM43, TMF1, TNF, TNFAIP3, TNFAIP6, TIPE1, TNFRSF10B (PMID 23649840)
- TNFRSF9, TNFSF10, TNFSF4, TNFSF9, TNIP2, TP53I3, TP53INP1, TPCN2, TPM4, TPRG1L, TRA2A, TRAF1, TRAPPC10, TRIM22, TRIM29, TRIO, TRPV2, TTC9C, TTYH2, TULP4, TXNIP, U2SURP, UBALD2, UBR2, UBR4, UGCG, UGGT2, UNC119, UPB1, USP12, USP34, VASP, VCAM1, VPS13D, VPS53, WNK1, XPNPEP3, YPEL5, YTHDF3, ZBTB10, ZC3H12A, ZFYVE16, ZMAT3, ZMIZ2, ZMYND8, ZNF207, ZNF638, ZNF702P, ZNFX1 (PMID 23649840)
- CASP6, CASP8, CEBPB, HRAS, IL6, KAT2B, SOS1, STAT1 (PMID 16001973)
- ASPM, AURKA, PRC1 (PMID 17374387)
- EGR1 (PMID 12706485)
- F3 (PMID 12542493)
- MIR132 (PMID 32505695)
- S100A8 (PMID 21971985)
- SOD2 (PMID 9852137)

Vincristine results in increased expression of protein:
- ABCB1 (PMID 15239124)
- AVP (PMID 4356234)
- F3 (PMID 12542493)
- FASLG (PMID 11716366)
- TP53 (PMID 12082016)

Vincristine results in increased phosphorylation of protein:
- BCL2 (PMID 15907805)
- PTK2B (PMID 11478917)
- QRICH1 (PMID 17510977)

Vincristine results in decreased expression of protein:
- ESR1, ESR2 (PMID 35263089)

Vincristine affects the localization of protein:
- MAPRE3 (PMID 20417191)
- PRKCD (PMID 9852137)

Vincristine results in increased activity of protein:
- NR1I2 (PMID 20041327)
- TP53 (PMID 22010212)

Vincristine affects the expression of protein:
- F2 (PMID 12542493)

Vincristine results in increased secretion of protein:
- HMGB1 (PMID 27807322)

Vincristine results in decreased localization of protein:
- MAPRE1 (PMID 20417191)

Vincristine results in decreased phosphorylation of protein:
- PIK3R1 (PMID 36181250)

Vincristine results in increased glutathionylation of protein:
- TP53 (PMID 17555331)

Interactions in context:
- [Vincristine results in decreased susceptibility to Vincristine] which results in increased expression of ABCA1 mRNA (PMID 19944135)
- [Vincristine results in decreased susceptibility to Vincristine] which results in increased expression of ABCA12 mRNA (PMID 19944135)
- [Vincristine results in decreased susceptibility to Vincristine] which results in increased expression of ABCA4 mRNA (PMID 19944135)
- [Vincristine results in decreased susceptibility to Vincristine] which affects the expression of ABCA5 mRNA (PMID 19944135)
- [Vincristine results in decreased susceptibility to Vincristine] which affects the expression of ABCA8 mRNA (PMID 19944135)
- ABCB1 protein affects the susceptibility to Vincristine (PMID 15645438)
- ABCB1 protein affects the uptake of Vincristine (PMID 11934808)
- ABCB1 protein results in decreased susceptibility to Vincristine (PMID 21344920, 25058526, 32497533)
- ABCB1 protein results in decreased uptake of Vincristine (PMID 10617675)
- ABCB1 protein results in increased transport of Vincristine (PMID 16316932)
- CEP 33779 inhibits the reaction [ABCB1 protein results in decreased susceptibility to Vincristine] (PMID 25058526)
- Cyclosporine inhibits the reaction [ABCB1 protein results in decreased susceptibility to Vincristine] (PMID 7905786)
- [Estradiol results in decreased expression of ABCB1 protein] which results in increased uptake of and results in increased susceptibility to Vincristine (PMID 16925584)
- Fenofibrate inhibits the reaction [ABCB1 protein results in increased transport of Vincristine] (PMID 16316932)
- Flupenthixol analog inhibits the reaction [ABCB1 protein results in decreased susceptibility to Vincristine] (PMID 7905786)
- [MGMT protein co-treated with ABCB1 protein] results in decreased susceptibility to Vincristine (PMID 11792417)
- NR1I2 protein promotes the reaction [Vincristine results in increased expression of ABCB1 protein] (PMID 20041327)
- [Paclitaxel results in increased expression of ABCB1] which results in decreased susceptibility to Vincristine (PMID 21833476)
- pinostrobin inhibits the reaction [ABCB1 protein results in decreased susceptibility to Vincristine] (PMID 37259354)
- tectochrysin inhibits the reaction [ABCB1 protein results in decreased susceptibility to Vincristine] (PMID 37259354)
- Verapamil inhibits the reaction [ABCB1 protein results in decreased susceptibility to Vincristine] (PMID 25058526)
- [Vincristine results in decreased susceptibility to Vincristine] which affects the expression of ABCB1 mRNA (PMID 19944135)
- [Vincristine results in increased activity of NR1I2 protein] which results in increased expression of ABCB1 mRNA (PMID 20041327)
- zosuquidar trihydrochloride inhibits the reaction [ABCB1 protein results in decreased susceptibility to Vincristine] (PMID 21344920)
- [Vincristine results in decreased susceptibility to Vincristine] which affects the expression of ABCB4 mRNA (PMID 19944135)
- ABCB6 protein results in decreased susceptibility to Vincristine (PMID 25202056)
- [Vincristine results in decreased susceptibility to Vincristine] which affects the expression of ABCB6 mRNA (PMID 19944135)
- ABCC1 gene SNP results in increased susceptibility to Vincristine (PMID 20864405)
- ABCC1 protein affects the export of and results in decreased susceptibility to Vincristine (PMID 15896345)
- ABCC1 protein affects the export of Vincristine (PMID 15896345)
- ABCC1 protein affects the susceptibility to Vincristine (PMID 12731862)
- ABCC1 protein affects the transport of Vincristine (PMID 10685512, 15581632)
- ABCC1 protein mutant form affects the transport of Vincristine (PMID 15581632)
- ABCC1 protein results in decreased susceptibility to Vincristine (PMID 10900222, 11278867, 11306701)
- ABCC1 results in decreased susceptibility to Vincristine (PMID 19232821)
- Buthionine Sulfoximine inhibits the reaction [ABCC1 protein results in decreased susceptibility to Vincristine] (PMID 15180633)
- Cyclosporine inhibits the reaction [ABCC1 protein results in decreased susceptibility to Vincristine] (PMID 7954421)
- Doxorubicin inhibits the reaction [ABCC1 protein affects the transport of Vincristine] (PMID 10685512)
- GSTP1 protein promotes the reaction [ABCC1 protein results in decreased susceptibility to Vincristine] (PMID 10900222)
- [MYCN protein affects the expression of ABCC1 mRNA] which affects the susceptibility to Vincristine (PMID 10348353)
- myricetin inhibits the reaction [ABCC1 protein affects the export of and results in decreased susceptibility to Vincristine] (PMID 15896345)
- myricetin inhibits the reaction [ABCC1 protein affects the export of Vincristine] (PMID 15896345)
- myricetin inhibits the reaction [ABCC1 protein results in decreased susceptibility to Vincristine] (PMID 15896345)
- Quercetin promotes the reaction [ABCC1 protein results in decreased susceptibility to Vincristine] (PMID 11306701)
- Verapamil inhibits the reaction [ABCC1 protein results in decreased susceptibility to Vincristine] (PMID 7954421)
- verlukast inhibits the reaction [ABCC1 protein results in decreased susceptibility to Vincristine] (PMID 15180633)
- Vincristine inhibits the reaction [ABCC1 protein affects the transport of fluorexon] (PMID 10685512)
- Vincristine inhibits the reaction [Glutathione promotes the reaction [ABCC1 results in increased transport of methylarsine analog]] (PMID 21918036)
- [Vincristine results in decreased susceptibility to Vincristine] which results in increased expression of ABCC1 mRNA (PMID 19944135)
- zafirlukast inhibits the reaction [ABCC1 protein results in decreased susceptibility to Vincristine] (PMID 15180633)
- ABCC10 protein results in decreased susceptibility to Vincristine (PMID 19841739)
- Imatinib Mesylate inhibits the reaction [ABCC10 protein results in decreased susceptibility to Vincristine] (PMID 19841739)
- nilotinib inhibits the reaction [ABCC10 protein results in decreased susceptibility to Vincristine] (PMID 19841739)
- ABCC2 protein affects the export of and results in decreased susceptibility to Vincristine (PMID 15896345)
- ABCC2 protein affects the export of Vincristine (PMID 15896345)
- ABCC2 protein results in decreased susceptibility to Vincristine (PMID 15896345, 22095822)
- myricetin inhibits the reaction [ABCC2 protein affects the export of and results in decreased susceptibility to Vincristine] (PMID 15896345)
- myricetin inhibits the reaction [ABCC2 protein affects the export of Vincristine] (PMID 15896345)
- myricetin inhibits the reaction [ABCC2 protein results in decreased susceptibility to Vincristine] (PMID 15896345)
- [Vincristine results in decreased susceptibility to Vincristine] which results in increased expression of ABCC2 mRNA (PMID 19944135)
- [Vincristine results in decreased susceptibility to Vincristine] which results in increased expression of ABCC3 mRNA (PMID 19944135)
- [Vincristine results in decreased susceptibility to Vincristine] which results in decreased expression of ABCC4 mRNA (PMID 19944135)
- [Vincristine results in decreased susceptibility to Vincristine] which affects the expression of ABCC5 mRNA (PMID 19944135)
- [Vincristine results in decreased susceptibility to Vincristine] which results in decreased expression of ABCC6 mRNA (PMID 19944135)
- [Vincristine results in decreased susceptibility to Vincristine] which results in decreased expression of ABCD3 mRNA (PMID 19944135)
- [Vincristine results in decreased susceptibility to Vincristine] which results in decreased expression of ABCG1 mRNA (PMID 19944135)
- [Paclitaxel results in decreased expression of ABCG2] which results in decreased susceptibility to Vincristine (PMID 21833476)
- [Vincristine results in decreased susceptibility to Vincristine] which results in increased expression of ABCG2 mRNA (PMID 19944135)
- [Vincristine results in decreased susceptibility to Vincristine] which results in decreased expression of ABCG4 mRNA (PMID 19944135)
- ADRB2 gene SNP results in increased susceptibility to Vincristine (PMID 21245421)
- Vincristine promotes the reaction [NVP ADW742 inhibits the reaction [IGF1 protein results in increased phosphorylation of AKT1 protein]] (PMID 16740780)
- ATP7A protein results in decreased susceptibility to Vincristine (PMID 17510416)
- AURKA gene SNP results in increased susceptibility to Vincristine (PMID 20864405)
- BAK1 protein affects the susceptibility to Vincristine (PMID 22178383)
- BAX protein affects the susceptibility to Vincristine (PMID 22178383)
- [Doxorubicin co-treated with Vincristine co-treated with Etoposide co-treated with Mitotane] results in decreased expression of BAX protein (PMID 9815696)
- Vincristine results in increased cleavage of and results in increased expression of BAX protein (PMID 15131059)
- BCL2 protein results in decreased susceptibility to Vincristine (PMID 20162574)
- [Doxorubicin co-treated with Dexamethasone co-treated with Vincristine co-treated with Cytarabine co-treated with Mercaptopurine co-treated with Methotrexate co-treated with Cyclophosphamide co-treated with Enzymes and Coenzymes] results in increased expression of BCL2 protein (PMID 21182165)
- [Doxorubicin co-treated with Vincristine co-treated with Etoposide co-treated with Mitotane] results in decreased expression of BCL2 protein (PMID 9815696)
- [MIR497 results in decreased expression of BCL2 protein] which results in increased susceptibility to Vincristine (PMID 21258880)
- TYMP inhibits the reaction [Vincristine results in increased phosphorylation of BCL2 protein] (PMID 15907805)
- BCL2L1 protein affects the susceptibility to Vincristine (PMID 22178383)
- Vincristine affects the reaction [Valproic Acid affects the localization of BNIP3 protein] (PMID 25446377)
- CAMKK1 gene SNP results in increased susceptibility to Vincristine (PMID 21245421)
- CASP8 protein results in increased susceptibility to Vincristine (PMID 22010212)
- Vincristine results in increased expression of and results in increased cleavage of CASP8 protein (PMID 22010212)
- CAT protein affects the susceptibility to Vincristine (PMID 11178967)
- CCN2 mRNA results in decreased susceptibility to Vincristine (PMID 24154679)
- CCNB1 protein affects the susceptibility to Vincristine (PMID 22178383)
- Resveratrol inhibits the reaction [Vincristine results in increased expression of CDKN1A mRNA] (PMID 26055805)
- [XL019 compound co-treated with Vincristine] results in increased expression of CDKN1A protein (PMID 29187454)
- CDKN2A protein results in increased susceptibility to Vincristine (PMID 16786135)
- CIAPIN1 protein results in decreased susceptibility to Vincristine (PMID 18389626)
- COL15A1 mRNA results in decreased susceptibility to Vincristine (PMID 25199881)
- COL1A2 mRNA results in increased susceptibility to Vincristine (PMID 25199881)
- COL3A1 mRNA results in decreased susceptibility to Vincristine (PMID 25199881)
- COL5A2 mRNA results in decreased susceptibility to Vincristine (PMID 25199881)
- CTNNB1 results in decreased susceptibility to Vincristine (PMID 22000491)
- CYP2C8 gene SNP results in increased susceptibility to Vincristine (PMID 21245421)
- CYP2C9 gene SNP results in increased susceptibility to Vincristine (PMID 21245421)
- CYP3A4 protein results in increased metabolism of Vincristine (PMID 19346885)
- [CYP3A5 gene polymorphism results in increased activity of CYP3A5 protein] which results in increased metabolism of Vincristine (PMID 21225912, 21225912)
- CYP3A5 protein results in increased metabolism of Vincristine (PMID 21225912)
- DCN mRNA results in decreased susceptibility to Vincristine (PMID 25199881)
- DPYD gene SNP results in increased susceptibility to Vincristine (PMID 20864405)
- EGFL6 mRNA results in decreased susceptibility to Vincristine (PMID 25199881)
- bisphenol A inhibits the reaction [Vincristine results in decreased expression of ESR1 mRNA] (PMID 35263089)
- bisphenol A inhibits the reaction [Vincristine results in decreased expression of ESR1 protein] (PMID 35263089)
- Diethylhexyl Phthalate inhibits the reaction [Vincristine results in decreased expression of ESR1 mRNA] (PMID 35263089)
- Diethylhexyl Phthalate inhibits the reaction [Vincristine results in decreased expression of ESR1 protein] (PMID 35263089)
- Vincristine binds to and results in decreased activity of ESR1 protein (PMID 25752796)
- bisphenol A inhibits the reaction [Vincristine results in decreased expression of ESR2 mRNA] (PMID 35263089)
- bisphenol A inhibits the reaction [Vincristine results in decreased expression of ESR2 protein] (PMID 35263089)
- Diethylhexyl Phthalate inhibits the reaction [Vincristine results in decreased expression of ESR2 mRNA] (PMID 35263089)
- Diethylhexyl Phthalate inhibits the reaction [Vincristine results in decreased expression of ESR2 protein] (PMID 35263089)
- [GCLC protein co-treated with GCLM protein] results in decreased susceptibility to Vincristine (PMID 10900222)
- GLI1 gene SNP results in increased susceptibility to Vincristine (PMID 20864405)
- GPC3 mRNA results in increased susceptibility to Vincristine (PMID 25199881)
- GSTM1 gene polymorphism affects the susceptibility to Vincristine (PMID 15713801)
- GSTM1 protein results in decreased susceptibility to Vincristine (PMID 15044619)
- Sulfinpyrazone inhibits the reaction [GSTM1 protein results in decreased susceptibility to Vincristine] (PMID 15044619)
- GSTP1 protein results in decreased susceptibility to Vincristine (PMID 10900222)
- [CEP 33779 results in increased susceptibility to Vincristine] which results in increased phosphorylation of H2AX protein (PMID 28669723)
- [NVP-BSK805 results in increased susceptibility to Vincristine] which results in increased phosphorylation of H2AX protein (PMID 28669723)
